WD repeat-containing protein 49
KEGG ortholog K24747
Symbol: WDR49

Genes in model organisms:
* Homo sapiens (human): WDR49
* Rattus norvegicus (rat): Wdr49
